MIGA2: pathway-derived functional interactions
Reactome functional interaction network. Organism: Homo sapiens.

MIGA2 acts on [activation] PLD6.
MIGA2 is functionally linked, without direction, to [same complex] MIGA1.